HOXC9 (homeobox C9)
Homo sapiens, CollecTRI

Content: signed transcription factor to target gene interactions collected from curated and text-mined resources

Repressed targets (1):
- HOXB8 (homeobox B8): TRRUST; PMID 18534812

Targets with no sign in the literature, counted as activated by default (3):
- STAB2 (stabilin 2): ExTRI; PMID 23484014
- HOXC8 (homeobox C8): GEREDB; PMID 7547473
- CXCL8 (C-X-C motif chemokine ligand 8): ExTRI; PMID 21493894
